One subsystem of OptFlux repository model iMG746, a genome-scale metabolic model of an organism that the file does not name: 9 reactions and 8 genes.

1. agmatinase, EC 3.5.3.11
   Agmatine + H2O => Putrescine + Urea  (cytoplasm)
   Genes: Mbar_A0694

2. arginine deiminase, EC 3.5.3.6
   L-Arginine + H2O <=> L-Citrulline + Ammonium  (cytoplasm)
   Genes: Mbar_A1693

3. ornithine carbamoyltransferase, EC 2.1.3.3
   Carbamoyl-phosphate + Ornithine <=> L-Citrulline + H + Phosphate  (cytoplasm)
   Genes: Mbar_A3512

4. Arginyl tRNA synthetase, EC 6.1.1.19
   L-Arginine + ATP + tRNA-Arg => AMP + L-Arginyl-tRNA-Arg + Diphosphate  (cytoplasm)
   Genes: Mbar_A1008

5. ornithine cyclodeaminase, EC 4.3.1.12
   Ornithine => Ammonium + L-Proline  (cytoplasm)
   Genes: Mbar_A3192

6. Prolyl tRNA synthetase, EC 6.1.1.15
   ATP + L-Proline + tRNA-Pro => AMP + Diphosphate + L-Prolyl-tRNA-Pro  (cytoplasm)
   Genes: Mbar_A0179

7. Ornithine Decarboxylase, EC 4.1.1.17
   H + Ornithine => CO2 + Putrescine  (cytoplasm)
   Genes: Mbar_A2177

8. pyrroline 5 carboxylate reductase, EC 1.5.1.2, 1.5.99.8
   1-Pyrroline-5-carboxylate + 2 H + Nicotinamide-adenine-dinucleotide--reduced => Nicotinamide-adenine-dinucleotide + L-Proline  (cytoplasm)
   Genes: Mbar_A0480

9. L-Proline 5 carboxylate reductase NADP
   1-Pyrroline-5-carboxylate + 2 H + Nicotinamide-adenine-dinucleotide-phosphate--reduced => Nicotinamide-adenine-dinucleotide-phosphate + L-Proline  (cytoplasm)
   Genes: Mbar_A0480

Subsystem: Arginine and Proline Metabolism